DUSP1: pathway-derived functional interactions
Reactome functional interaction network. Organism: Homo sapiens.

- DUSP1 acts on [activation] DOK1, MAPK1, MAPK3, RASA1.
- DUSP1 is acted on by [expression control] E2F1, FOS, FOXA1, JUN, JUND, NR3C1, STAT3, TP53, USF1, USF2.
- DUSP1 is functionally linked, without direction, to [same complex, shared input] MAPK11, MAPK14.